2-(4-(2-(3,4-dichlorophenyl)ethyl)phenylamino)benzoic acid
Homo sapiens, Comparative Toxicogenomics Database, MeSH C517140

2-(4-(2-(3,4-dichlorophenyl)ethyl)phenylamino)benzoic acid analog results in increased activity of protein:
- KCNH2 (PMID 15976038)

2-(4-(2-(3,4-dichlorophenyl)ethyl)phenylamino)benzoic acid results in increased activity of protein:
- KCNH2 (PMID 15976038)

Interactions in context:
- 2-(4-(2-(3,4-dichlorophenyl)ethyl)phenylamino)benzoic acid inhibits the reaction [Terfenadine inhibits the reaction [KCNH2 protein results in increased transport of Thallium]] (PMID 21158687)
- 2-(4-(2-(3,4-dichlorophenyl)ethyl)phenylamino)benzoic acid promotes the reaction [KCNH2 protein results in increased transport of Thallium] (PMID 21158687)
